Organism: Bos taurus
Source: iPTMnet
Note: the organism is that of the substrates

Substrates (phosphorylation sites) (1):
- CREB1 (cAMP responsive element binding protein 1): S117 (UniProt); PMID 11752053

Enzyme: CaMK4
